# hsa-miR-181b-5p

Organism: Homo sapiens
Source: miRTarBase
Content: experimentally tested microRNA to target interactions; genes are those of the organism named

Repressed targets with strong evidence (42):
- CARD10 (caspase recruitment domain family member 10): Immunoprecipitaion, Luciferase reporter assay, qRT-PCR, Western blot; PMID 27297585
- ADCY9 (adenylate cyclase 9): Flow, Luciferase reporter assay, qRT-PCR, Western blot; PMID 24269684
- PLAG1 (PLAG1 zinc finger): Western blot, Luciferase reporter assay, Microarray; PMID 19692702
- GATA6 (GATA binding protein 6): Luciferase reporter assay; Western blot (site CAGCAUUUUUUAUAAUGAAUGUA); PMID 19585654, 26046358
- CREB1 (cAMP responsive element binding protein 1): GFP reporter assay, qRT-PCR, Western blot (site UUUUGCAUUAAACUGUGAAUGUU); PMID 22539488
- ELN (elastin): Immunohistochemistry, Luciferase reporter assay, qRT-PCR, Western blot; PMID 27756793
- TCL1A (TCL1 family AKT coactivator A): Luciferase reporter assay, Microarray, qRT-PCR, Western blot (site CCAGGCCGGCGAGCCCUGUGGAUG); Luciferase reporter assay, Microarray, qRT-PCR, Western blot, Other; PMID 17178851, 20357824
- MCL1 (MCL1 apoptosis regulator, BCL2 family member): Luciferase reporter assay; PMID 22610076
- GRIA2 (glutamate ionotropic receptor AMPA type subunit 2): Luciferase assay/RT-PCR, Reporter assay;Other (site CCUGGCAUGGGAAUGAAUGU, CCUGGCAUGGGAAUGAAUCU); PMID 18184693
- NFIA (nuclear factor I A): Flow, Western blot; PMID 24980967
- PDCD4 (programmed cell death 4): Luciferase reporter assay, qRT-PCR, Western blot; PMID 27647131
- CBX7 (chromobox 7): Luciferase reporter assay (site CCCCCACCCGCUUUGAAUGUA, UUUGUUCAGACUAAAUGAAUGUA); PMID 21779448
- HK2 (hexokinase 2): Immunohistochemistry, In situ hybridization, Luciferase reporter assay, qRT-PCR, Western blot (site UGAAUGU); Luciferase reporter assay, qRT-PCR, Western blot (site GCUUAUCGACGCAUAGCCACUCA, GCUUAUCGACGCAUAGCCGGGCA); PMID 28184935, 27314295
- NLK (nemo like kinase): Luciferase reporter assay; PMID 19585654
- CDX2 (caudal type homeobox 2): Luciferase reporter assay; PMID 19585654
- RAP1B (RAP1B, member of RAS oncogene family): Immunofluorescence, Luciferase reporter assay, qRT-PCR, Western blot (site CGAGUACUGUGGAUGUGAAUGUG, UAAUUACUUGCCACUUGAAUGUG); PMID 24573637
- HMGB1 (high mobility group box 1): Luciferase reporter assay, qRT-PCR, Western blot; PMID 27895789
- XIAP (X-linked inhibitor of apoptosis): Luciferase reporter assay; PMID 22610076
- ATM (ATM serine/threonine kinase): Luciferase reporter assay, Western blot; PMID 23656790
- LATS2 (large tumor suppressor kinase 2): Luciferase reporter assay, qRT-PCR, Western blot (site CCACACCUGAAAGCUUCAGUGAAUGUU, CCACACUGAAAGCUUCAGUCAAACUU); PMID 24735543
- IGF1R (insulin like growth factor 1 receptor): Luciferase reporter assay (site GUUGCUUCUGGGAUAGAAAUGUU); PMID 23431408
- MAP2K1 (mitogen-activated protein kinase kinase 1): Luciferase reporter assay (site CAGUGAAAUUUUGGUGAAUGUG, UAAAUGGAAUUAUUUUGAAUGUC); PMID 23645289
- FOS (Fos proto-oncogene, AP-1 transcription factor subunit): Immunohistochemistry, In situ hybridization, Luciferase reporter assay, Microarray, qRT-PCR, Western blot (site AUUGUUGAGGUGGUCUGAAUGUU); PMID 23810250
- TIMP3 (TIMP metallopeptidase inhibitor 3): Luciferase reporter assay, qRT-PCR, Western blot (site AACCCUGUCUAGAAGGAAUGUAU, GAAUUUUAUAUUCCGUGAAUGUA); Immunohistochemistry, In situ hybridization, qRT-PCR, Western blot (site GAAUGU, UGAAUGU); Northern blot, qRT-PCR, Western blot; Immunofluorescence, Luciferase reporter assay, qRT-PCR, Western blot (site AACAUUCAUUGCUGUCGGUGGGU, AUAUCCGAUUGCUGUCGGUGGGU); Luciferase reporter assay, qRT-PCR, Western blot, Immunohistochemistry, In situ hybridization, Other, Northern blot; PMID 20023698, 22009755, 22901205, 27383203, 32306499
- PTEN (phosphatase and tensin homolog): Luciferase reporter assay, qRT-PCR, Western blot, MTT assay (site UGAAUGU); CLASH, luciferasereporterassay, westernblotting, qrt-pcr, microarray; PMID 25148875, 32244169
- RASSF1 (Ras association domain family member 1): Luciferase reporter assay, Western blot; Luciferase reporter assay, qRT-PCR, Western blot; PMID 26041820, 26935905
- CYLD (CYLD lysine 63 deubiquitinase): Luciferase reporter assay, qRT-PCR (site GACTCCATCCACAGAAGAATGTT); Luciferase reporter assay, qRT-PCR, Western blot (site ACAUGUCAGUGCUGUGGAAUGUG, CUCCAUCCACAG AAGAAUGUU); PMID 20797623, 27189061
- TMED7 (transmembrane p24 trafficking protein 7): Luciferase reporter assay, qRT-PCR, Western blot (site TGCCTCTAAAAGCGTTGGATGTTTGGGAGTTTTGAATGTT, TGCCTCTAAATCGCAACGTACATTGGGAGTTTACTTACAT); PMID 22446332
- MEG3 (maternally expressed 3): Luciferase reporter assay, qRT-PCR, Western blot (site 5'GAUGUCCUGAAUGGAAGGAU3'); PMID 26253106
- SPP1 (secreted phosphoprotein 1): Luciferase reporter assay, qRT-PCR, Western blot; PMID 27192552
- KAT2B (lysine acetyltransferase 2B): Western blot, Luciferase reporter assay; PMID 18728182
- SIX2 (SIX homeobox 2): Luciferase reporter assay, qRT-PCR, Western blot; PMID 24055707
- BCL2L11 (BCL2 like 11): Luciferase reporter assay, qRT-PCR, Western blot; PMID 26572075
- E2F1 (E2F transcription factor 1): Luciferase reporter assay, Western blot (site AACAUUCAUUGCUGUCGGUGGG , AAAAAUAAUUGCUGUCGGUGGG ); PMID 23083446
- MAP3K10 (mitogen-activated protein kinase kinase kinase 10): qRT-PCR, Western blot (site CCGCCUGGGCAGCCAUGAAUGUA, CCGCCUGGGCAGCCAACUUACAA); PMID 20596961
- BCL2 (BCL2 apoptosis regulator): Luciferase reporter assay, qRT-PCR, Western blot, Reporter assay;Western blot;Other (site UCUGUAUUAACUUUGGAAUGUAC, ACAUGUUAGAAGCAAUGAAUGUA); Luciferase reporter assay; ELISA, GFP reporter assay, Luciferase reporter assay, qRT-PCR, Western blot; PMID 20162574, 22610076, 23440261
- PDCD10 (programmed cell death 10): Western blot; PMID 26046358
- VSNL1 (visinin like 1): Luciferase assay/RT-PCR, Reporter assay;Other (site UCCAAUGUGGUGGCAAUAAAUGU, UCCAAUGUGGUGGCAAUAAAUCU); PMID 18184693
- PBX3 (PBX homeobox 3): Luciferase reporter assay, qRT-PCR, Western blot (site UACUGAGAAACAUUUUGAAUGUU, UACUGAGAAGUGUUUCAGGCACU); PMID 22251480
- RNF2 (ring finger protein 2): Luciferase reporter assay, Microarray, qRT-PCR, Western blot (site AGCUUUGUGCUUAGAGAAUGUAU, AGCUUUGUGCUUAGACUUACAAU); PMID 21840484
- SIRT1 (sirtuin 1): Luciferase reporter assay (site uaggaacuuuagcaugucaaaaugaauguuuacuuguaaguc, uaggaacuuuagcaugucaaaauuacuuguaaguc); PMID 22228303
- KPNA4 (karyopherin subunit alpha 4): Luciferase reporter assay, Microarray, qRT-PCR, Western blot; PMID 26283154

Weak evidence from CLASH, PMID 23622248 (77):
PEDS1, NDE1, EIF3C, RPS7, H1-4, ARHGAP35, KPNB1, ZFHX3, HUWE1, C5orf34, RPL18A, BRINP2, GANAB, XRCC6, NRDC, FBL, DTD2, THOC3, DNAJB11, RTF2, KPNA2, C17orf100, CIP2A, FGFR1, C20orf173,
MEPCE, SRRM2, TRRAP, DIDO1, ASB13, ZBTB4, H4C15, RBMX, MED14, KLHL7, PWP2, CAT, EIF4E2, SCAP, UBB, TAF5L, SEC24C, EP300, ZXDC, INO80B, NDC1, BPTF, MYO1C, NEK3, ZNF503,
XPO6, RPS8, CNOT9, MTOR, USP24, NRBP1, ZBTB20, RNF187, MRPS23, USP10, RPRD1A, ZNF747, ILF2, IFNGR1, ZNF526, EIF5A, KRI1, RAP1GAP2, PDHX, RPS12, FUS, MT-ATP6, C2orf69, OSBPL8, LMCD1,
NR2F1, DDHD1

Weak evidence from HITS-CLIP, PMID 19536157 (11):
- PNKD (PNKD metallo-beta-lactamase domain containing)
- PDK3 (pyruvate dehydrogenase kinase 3)
- FAM13A (family with sequence similarity 13 member A)
- CENPO (centromere protein O)
- ZNF597 (zinc finger protein 597)
- KLHL24 (kelch like family member 24)
- RLIM (ring finger protein, LIM domain interacting)
- LAPTM4B (lysosomal protein transmembrane 4 beta)
- VCAM1 (vascular cell adhesion molecule 1)
- EN2 (engrailed homeobox 2)
- ZNF449 (zinc finger protein 449)

Weak evidence from HITS-CLIP, PMID 21572407 (1):
RSBN1L

Weak evidence from HITS-CLIP, PMID 22473208 (127):
HIGD2A IL1A PMAIP1 SRGN EPS15 RAN MAP3K3 DUSP5 ZFP36L1 RAB2B STX2 LBR GOT1 TBC1D7 GRK2 TTPAL LMAN1 RCOR1 PALS1 NIN TNRC6B TBC1D13 ALDH9A1 GK5 KDM5A
OSBPL3 RHOG PHC3 CPEB4 FHIP1B PEBP1 PGAP1 SHOC2 EED SLC25A37 DAZAP2 RGS16 SLC7A1 TBL1XR1 KIF2C IPO5 ZNF121 HECW2 NAA50 TMF1 CLCC1 MIDEAS NCAPG ASB1 CHCHD7
CCNK CCNQ CCL22 PBRM1 PRKCD GOLGA8B KPNA1 PNRC2 SSX2IP INCENP SMCR8 NHLRC3 ATG2B CUL5 EFCAB14 LONRF1 TUBB PRRC2C ZNF136 ZFP36L2 ARRDC3 EMSY RP2 PURB G3BP2
ARRB2 FSD1L STAG1 RLF ACYP1 DDX52 FBXO11 MTX3 SIPA1L1 PER2 TFRC LPCAT1 KIF3B BLOC1S2 SLC38A2 NCOA3 BAZ2A BMPR2 TSG101 CARM1 ATP2B1 GSKIP GIGYF1 KMT2E DYNC1LI2
GNS CCDC88C TENT4B ZNF664 SLC19A2 INO80D CHD9 DRAM1 NMT2 RESF1 LRRC8D CPOX WASHC5 CDC50A H3C4 FNDC3B NR6A1 SORT1 PSME3IP1 AFF4 ZBTB33 GOLGA1 KLHL15 APOL6 ULK1
MTUS1 SLC10A7

Weak evidence from HITS-CLIP, PMID 23313552 (7):
- ADAM17 (ADAM metallopeptidase domain 17)
- LDLR (low density lipoprotein receptor)
- PDIA6 (protein disulfide isomerase family A member 6)
- RNMT (RNA guanine-7 methyltransferase)
- TEF (TEF transcription factor, PAR bZIP family member)
- TOPBP1 (DNA topoisomerase II binding protein 1)
- ZNF253 (zinc finger protein 253)

Weak evidence from HITS-CLIP, PMID 23824327 (19):
- ZNF829 (zinc finger protein 829)
- ELK4 (ETS transcription factor ELK4)
- ATXN7 (ataxin 7)
- ETS1 (ETS proto-oncogene 1, transcription factor)
- ZNF556 (zinc finger protein 556)
- PTGR3 (prostaglandin reductase 3)
- UNC5B (unc-5 netrin receptor B)
- SPTLC3 (serine palmitoyltransferase long chain base subunit 3)
- SLC35G3 (solute carrier family 35 member G3)
- AP3M2 (adaptor related protein complex 3 subunit mu 2)
- SCN8A (sodium voltage-gated channel alpha subunit 8)
- ZC3HAV1L (ZC3HAV1 like)
- RBM25 (RNA binding motif protein 25)
- RPS6KA3 (ribosomal protein S6 kinase A3)
- WDR72 (WD repeat domain 72)
- MEAK7 (MTOR associated protein MEAK7)
- HFM1 (helicase for meiosis 1)
- AP5M1 (adaptor related protein complex 5 subunit mu 1)
- PTBP3 (polypyrimidine tract binding protein 3)

Weak evidence from HITS-CLIP, PMID 27418678 (2):
- WDFY3 (WD repeat and FYVE domain containing 3)
- HNRNPH1 (heterogeneous nuclear ribonucleoprotein H1)

Weak evidence from PAR-CLIP, PMID 20371350 (12):
FAM3C, GTPBP3, ID4, IRAK1BP1, OTUD1, SUV39H2, TUBB2A, ZNF23, ZNF268, ZNF415, ZNF616, ZNF846

Weak evidence from PAR-CLIP, PMID 21572407 (25):
ARF6, ARSJ, CCNG1, CHMP2B, CSNK1A1, DDIT4, FKBP1A, FOXL1, HMGA2, KRABD4, LCLAT1, MRPL34, NCOA7, PLPP3, PTPDC1, RNF6, SCAMP2, SLC35G2, SPIRE1, TMCC1, ZNF107, ZNF266, ZNF439, ZNF780B, ZNF844

Weak evidence from PAR-CLIP, PMID 22012620 (7):
ATP8B1, GJB7, HEPHL1, PHOX2B, XPNPEP3, ZDHHC15, ZNF699

Weak evidence from PAR-CLIP, PMID 22100165 (3):
- RSF1 (remodeling and spacing factor 1)
- DRC9 (dynein regulatory complex subunit 9)
- DCAF4 (DDB1 and CUL4 associated factor 4)

Weak evidence from PAR-CLIP, PMID 22291592 (1):
FKBP1C

Weak evidence from PAR-CLIP, PMID 23446348 (11):
- EPS8 (EGFR pathway substrate 8, signaling adaptor)
- FKBP14 (FKBP prolyl isomerase 14)
- HSP90B1 (heat shock protein 90 beta family member 1)
- MAN1A2 (mannosidase alpha class 1A member 2)
- NPM3 (nucleophosmin/nucleoplasmin 3)
- SCD (stearoyl-CoA desaturase)
- SEPTIN2 (septin 2)
- ZFAND6 (zinc finger AN1-type containing 6)
- ZFP69B (ZFP69 zinc finger protein B)
- ZNF440 (zinc finger protein 440)
- ZNF791 (zinc finger protein 791)

Weak evidence from PAR-CLIP, PMID 23592263 (10):
CAPRIN2 CBX4 CIAO2A DDX3X MIGA2 MRPS14 NSD2 PPP2R5E SLC25A25 TNPO1

Weak evidence from PAR-CLIP, PMID 24398324 (9):
HSPA1B, DGS2, ZNF667, TMEM94, ZNF788P, ZNF781, ZNF83, ZNF487, ZNF669

Weak evidence from PAR-CLIP, PMID 26701625 (3):
DCBLD2 H1-0 RPL13A

Weak evidence from PAR-CLIP, PMID 27292025 (6):
PRAMEF9, PRAMEF11, CADPS2, PRAMEF4, PRAMEF15, PRAMEF26

Weak evidence from RNA-seq, qRT-PCR, PMID 33670365 (1):
TFAM

Weak evidence from qRT-PCR, PMID 26160841 (2):
TNFRSF11B TNFSF11
